MNXR204084: reaction in the MetaNetX namespace

Reaction: UDP-N-acetyl-alpha-D-galactosamine (MNXM1100890) + Type IH glycolipid (MNXM1563972) = UDP (MNXM1102128) + N-acetyl-alpha-D-galactosamine 1-phosphate (MNXM1105799)
Not balanced or not checked.

The same reaction in each source database:
- VMH ABO1g: Type IH glycolipid + UDP-N-acetyl-D-galactosamine(2-) => h + UDP + Type IA glycolipid
